Pathway: hydrogen sulfide biosynthesis
Organism: Coccidioides immitis (strain RS) (Valley fever fungus)

Class: Sulfur metabolism

Sub-pathway: sulfite from sulfate
Step 1 of 3: Sulfate adenylyltransferase, gene MET3, UniProt Q1EAF9, EC 2.7.7.4
  sulfate + ATP + H(+) = adenosine 5'-phosphosulfate + diphosphate [RHEA:18133]
  Regulation: Allosterically inhibited by 3'-phosphoadenosine 5'-phosphosulfate (PAPS).
  Location: Cytoplasm
  Evidence for the pathway: by sequence model
